AZU1 (Homo sapiens): relations recorded in Comparative Toxicogenomics Database

AZU1 is affected by 17beta-estradiol [PMID 23373633]; Aflatoxin B2 alpha [PMID 30157460]; Arsenic Trioxide [PMID 26892147]; Licochalcone B [PMID 33647349]; all-trans-retinoic acid [PMID 15498508, 26892147, 33167477]; aristolochic acid A [PMID 33212167]; benzo[a]pyrene [PMID 27901495]; cisplatin [PMID 27392435, 27594783]; ochratoxin A [PMID 26314263]; paracetamol [PMID 22230336]; propanal [PMID 26079696]; sodium arsenite [PMID 17879257]; tamibarotene [PMID 15498508]; tributylstannane [PMID 26314263]; valproic acid [PMID 29154799].